1 alpha-hydroxyvitamin D3 (cpd22723) in ModelSEED biochemistry

formula C27H44O2, charge 0, mass 400.0; SMILES C=C1/C(=C\C=C2/CCC[C@]3(C)[C@@H]([C@H](C)CCCC(C)C)CC[C@@H]23)C[C@@H](O)C[C@@H]1O; InChIKey OFHCOWSQAMBJIW-AVJTYSNKSA-N

Synonyms: (1S,3R,5Z,7E)-9,10-secocholesta-5,7,10-triene-1,3-diol; (5Z,7E)-9,10-seco-5,7,10(19)-cholestatrien-1alpha,3beta-diol; 1-Hydroxyvitamin D3; 1-hydroxycholecalciferol; 1alpha-hydroxy-vitamin D3; 1alpha-hydroxycholecalciferol; 1alpha-hydroxyvitamin D3; 9,10-secocholesta-5,7,10(19)-triene-1alpha,3beta-diol

MetaCyc CPD-10582; ChEBI 31186

Consumed in:
- O2 + 2 H+ + 2 Reduced adrenodoxin + 1 alpha-hydroxyvitamin D3 <=> H2O + Calcitriol + 2 Oxidized adrenodoxin (rxn52316)
- O2 + 1 alpha-hydroxyvitamin D3 + reduced [NADPH--hemoprotein reductase] <=> H2O + H+ + Calcitriol + oxidized [NADPH--hemoprotein reductase] (rxn52781)